Regulon: L10_leader regulon
Species: Streptococcus gordonii str. Challis substr. CH1
Database: RegPrecise 3
Biological process: Ribosome biogenesis
Regulator family: RF00557
Regulog: L10_leader - Streptococcaceae
Regulator type: RNA regulatory element
Size: 2 genes in 1 operons
Method: comparative genomics reconstruction; positions are relative to the first gene's start codon

Regulated operons:
Operon rplJ-rplL
  Element: CAATGGTTTGAAAAA... at -175 (score 79.9)
  rplJ (SGO_1192): LSU ribosomal protein L10p (P0)
  rplL (SGO_1191): LSU ribosomal protein L7/L12 (P1/P2)
